Organism: Plasmodium falciparum 3D7
Source: Malaria Parasite Metabolic Pathways (MPMP)

Roles in the map and the genes that fill them:
- AP-5: PF3D7_1008300 (ap-5 complex subunit sigma-1, putative)
- CG2: PF3D7_1232500 (CG2-related protein, putative)
- Dopey: PF3D7_0305500 (protein dopey homolog, putative)
- ERGIC-53: PF3D7_0103900 (parasite-infected erythrocyte surface protein)
- HID1: PF3D7_1433100 (HID1 domain-containing protein, putative)
- Rab1: PF3D7_0512600 (ras-related protein Rab-1B)
- Rab1: PF3D7_0513800 (ras-related protein Rab-1A)
- Rab11: PF3D7_1320600 (ras-related protein Rab-11A)
- Rab11: PF3D7_1340700 (ras-related protein Rab-11B)
- Rab18: PF3D7_0807300 (ras-related protein Rab-18)
- Rab2: PF3D7_1231100 (ras-related protein Rab-2)
- Rab2: PF3D7_1348100 (GTPase, putative)
- Rab5: PF3D7_0106800 (ras-related protein Rab-5C)
- Rab5: PF3D7_0211200 (ras-related protein Rab-5A)
- Rab5: PF3D7_1310600 (ras-related protein Rab-5B secretory complex protein 61 alpha)
- Rab6: PF3D7_1144900 (ras-related protein Rab-6)
- Rab7: PF3D7_0903200 (ras-related protein RAB7)
- Sec20: PF3D7_1316800 (protein transport protein SEC20, putative)
- VPS34: PF3D7_0515300 (phosphatidylinositol 3-kinase)

This is the pathway Rab and other proteins involved in intracellular traffic

Category: Physiology > Intracellular traffic
